Text mining of the figure suggests these Drosophila melanogaster genes: zfh1, Gsc, chinmo, gbb, dpp, cyst, bam

Caption: a | Structure of the Drosophila melanogaster testis. The D. melanogaster male germline stem cell niche, located at the apical tip of the testis, hosts two kinds of stem cells: the germline stem cells (GSCs) and the somatic cyst stem cells (CySCs). The ‘hub’ cells at the apical tip are critical niche components. GSCs produce gonialblasts, which undergo synchronous divisions to generate spermatogonia and eventually mature sperm. CySCs generate somatic cyst cells, which surround the gonialblasts and maturing spermatogonia. b | A crucial signalling molecule from the hub is Unpaired (UPD), which activates the Janus kinase (JAK)–signal transducer and activator of transcription (STAT) pathway in adjacent CySCs to promote their self-renewal by activating transcription factors ZFH1 (zinc-finger homeodomain 1) and CHINMO (chronologically inappropriate morphogenesis). In GSCs, the JAK–STAT pathway functions to facilitate their attachment to the hub via adherens junctions. In addition, the Bone morphogenic protein (BMP)–like molecules Decapentaplegic (DPP) and Glass bottom boat (GBB) are secreted from both the hub and the CySCs to activate BMP signalling in GSCs and repress the differentiation factor bag of marbles (bam). Together, this permits GSC self-renewal. c | In some cases, CySCs also generate cells that can contribute to the hub.
Paper: A family business: stem cell progeny join the niche to regulate homeostasis. Ya-Chieh Hsu, et al. Nat Rev Mol Cell Biol. ;13(2):103-114. PMC3280338, F2
Pathway figure: Family business: stem cell progeny join the niche to regulate homeostasis
